amitraz
Chilo suppressalis, Comparative Toxicogenomics Database, MeSH C014983

Interactions in context:
- amitraz binds to and results in increased activity of TYRR protein (PMID 23129510)
